TNRC6A (trinucleotide repeat containing 6A)
Signalling relations curated in SPIKE. Organism: Homo sapiens.

- Upstream: MIR30A inhibits (-) TNRC6A. Luciferase activity assay [Hausser 2009, PMID 19767416]
- Interacts with: WNK1 (Y2H) [PMID 20936779]